MNXR162495: 3-Hydroxyacyl Coenzyme A Dehydrogenase

Reaction: NADH (MNXM10) + 3-Oxo-4(R),8-Dimethyl-Nonanoyl Coenzyme A (MNXM1101999) + H(+) (MNXM1) = 3(S)-Hydroxy-4(R),8-Dimethyl-Nonanoyl Coenzyme A (MNXM744497) + NAD(+) (MNXM8)
Mass and charge balanced.

The same reaction in each source database:
- BiGG RE3177M (3-Hydroxyacyl Coenzyme A Dehydrogenase): H+ + Nicotinamide adenine dinucleotide - reduced + 3-Oxo-4(R),8-Dimethyl-Nonanoyl Coenzyme A = Nicotinamide adenine dinucleotide + 3(S)-Hydroxy-4(R),8-Dimethyl-Nonanoyl Coenzyme A
